arabidopyrone biosynthesis

Organisms with evidence: Arabidopsis thaliana
Source: PlantCyc 17.0

Identifier: PWY-7682
Pathway class: Phenylpropanoid Derivative Biosynthesis
Linked pathways: 4-coumaraldehyde -> monolignol biosynthesis
Expected taxonomic range: Brassicaceae
References: PMID 16469917, 22683039, 20642725, 11960740, 14503002, 20035037, 12946402, 9618461, 26048881, 22270561, 22923580

Summary:
A new group of substituted α-pyrones such as arabidopyl alcohol, arabidopate and their isomers iso-arabidopyl alcohol and iso-arabidopate collectively termed arabidopyrones (APs) have been identified in Arabidopsis thaliana [PMID 22923580]. This is one more example for the diversity of specialized pathways and the multitude of specialized compounds arising therefrom which may occur across the plant kingdom or been restricted to few or even single plant species [PMID 16469917, 22683039]. One of the central specialized plant pathways is the phenylpropanoid pathway (see phenylpropanoid biosynthesis, initial reactions and phenylpropanoid biosynthesis) which is considered pivotal for the land colonization of plants and occurs in all tracheophytes, i.e. plants who could develop a vascular system due to the ability to biosynthesize lignin [PMID 20642725]. This phenylpropanoid polymer provides rigidity to cell walls and xylem elements allowing upright standing plants and a vascular system which can withstand the enormous negative pressure caused by transpiration [PMID 11960740, 14503002]. From the phenylpropanoid pathway numerous specialized pathways branch out from the relatively limited number of intermediates which are subjected to a combination of decorating enzymes such as oxygenases, reductases and transferases [PMID 20035037, 12946402]. One of the key enzymes in the phenylpropanoid pathway is the ferulate 5-hydroxylase (F5H), a multifunctional cytochrome P450 monooxygenase which activity significantly affects the monomeric composition of lignin [PMID 9618461] and also influences the biosynthesis of hydroxycinnamic esters and anthocyanins [PMID 26048881]. The F5H is encoded in Arabidopsis thaliana by CYP84A1 and a paralog of this gene, i.e. CYP84A4 has been found to catalyze the entry and rate-limiting step towards the biosynthesis of arabidopyrones (APs), i.e. the 3-hydroxylation of 4-coumaraldehyde to yield caffealdehyde. Isotopic labeling allowed associating the origin of the APs to L-phenylalanine which strongly indicates the synthesis of APs via the phenylpropanoid pathway. The molecular function of the p-coumaraldehyde 3-hydroxylase has been demonstrated by generating T-DNA insertional mutants (Δapd1) unable to produce the APs, rescue of the Δapd1 mutants by CYP84A4 transformation and in vitro by recombinant expression of CYP84A4 in Saccharomyces cerevisiae [PMID 22923580]. The following step in the pathway is the extradiol ring-cleavage by a dioxygenase encoded in Arabidopsis by LigB. The reaction has been proposed to be similar to the 4,5-ring cleavage of L-dopa forming 4,5-seco-dopa, e.g. [PMID 22270561] (see betalamic acid biosynthesis). T-DNA insertional mutants (Δapd2) were shown to produce no arabidopyrones anymore whereas the overexpression of LigB in Δapd2 mutants restored the arabidopyrone production to wild-type levels. The formation of arabidopyl alcohol and arabidopate result from the 4,5-ring cleavage of the proposed substrate caffealdehyde forming the intermediate (2E,4Z,5E)-2-hydroxy-7-oxo-(2-oxoethylidene)hepta-2,5-dienoate which is spontaneously cyclized to 2-hydroxy-4-[(1E)-3-oxoprop-1-en-1-yl]-2H-pyran-6-carboxylate. The synthesis of the isomers iso-arabidopyl alcohol and iso-arabidopate has been proposed to proceed via 2,3-ring cleavage yielding the respective intermediate (2E,4Z,6E)-5-formyl-2-hydroxy-8-oxoocta-2,4,6-trienoate which spontaneously cyclizes to 2-hydroxy-3-[(1E)-3-oxoprop-1-en-1-yl]-2H-pyran-6-carboxylate [PMID 22923580]. The subsequent steps of the pathway remain to be elucidated but have been proposed to be carried out by a glucose oxidase like protein (GOLP) and alcohol- and aldehyde dehydrogenases (ADH, ALDH) [PMID 22923580].

Reactions in order:
1. 4-coumaraldehyde + a reduced [NADPH-hemoprotein reductase] + dioxygen => caffealdehyde + an oxidized [NADPH-hemoprotein reductase] + H2O (EC 1.14.14; RXN-16806)
   enzyme: p-coumaraldehyde 3-hydroxylase [Arabidopsis thaliana], encoded by CYP84A4; evidence: PMID 22923580. Note: The enzymatic activity of a p-coumaraldehyde 3-hydroxylase involved in the biosynthesis of arabidopyrones was identified in Arabidopsis thaliana. An paralog of the ferulate 5-hydroxylase (CYP84A1), i.e. CYP84A4 was shown to catalyze the 3-hydroxylation of 4-coumaraldehyde to form caffealdehyde. T-DNA insertional mutants (Δapd1) were unable to produce arabidopyrones, i.e. arabidopyl alcohol, arabidopate, iso-arabidopyl alcohol and iso-arabidopate whereas the Δapd1 mutant could be rescued by reinserting CYP84A4 into the mutant. Moreover, chemical complementation with caffealdehyde also rescued the Δapd1 phenotype and restored arabidopyrone production. In addition, the gene was cloned and recombinant expressed in Saccharomyces cerevisiae and shown to only accept 4-coumaraldehyde as substrate forming caffealdehyde in the process. The ferulate 5-hydroxylase (CYP84A1) has been discussed as progenitor gene from which the p-coumaraldehyde 3-hydroxylase (CYP84A4) derived and developed new properties for the production of new offshoots of the phenylpropanoid pathway. Although closely related, CYP84A1 (ferulate 5-hydroxylase) showed a different substrate specificity than the p-coumaraldehyde 3- hydroxylase (CYP84A4), could not rescue Δapd1 mutants and exhibited a different tissue specificity. The CYP84A4 (p-coumaraldehyde 3-hydroxylase) was mainly expressed in seedlings, stems and roots but not in lignifying tissues where CYP84A1 (ferulate 5- hydroxylase) was primarily expressed.
2. caffealdehyde + dioxygen => (2E,4Z,6E)-5-formyl-2-hydroxy-8-oxoocta-2,4,6-trienoate + H+ (EC 1.13.11; RXN-16813)
   enzyme: caffealdehyde 2,3-ring cleavage dioxygenase [Arabidopsis thaliana], encoded by LigB; evidence: PMID 22923580. Note: The presence of an extradiol ring-cleavage dioxygenase involved in the biosynthesis of arabidopyrones was identified in Arabidopsis thaliana. The wild-type of Arabidopsis thaliana accumulated four α-pyrone derivatives, i.e. arabidopyl alcohol, arabidopate and their isomers iso-arabidopyl alcohol and iso-arabidopate, respectively. Whereas the former two result from the 4,5-ring cleavage of the proposed substrate caffealdehyde forming the intermediate (2E,4Z,5E)-2-hydroxy-7-oxo-(2-oxoethylidene)hepta-2,5-dienoate which is spontaneously cyclized to 2-hydroxy-4-[(1E)-3-oxoprop-1-en-1-yl]-2H-pyran-6-carboxylate, the latter two arise by 2,3-ring cleavage yielding the respective intermediate (2E,4Z,6E)-5-formyl-2-hydroxy-8-oxoocta-2,4,6-trienoate which spontaneously cyclizes to 2-hydroxy-3-[(1E)-3-oxoprop-1-en-1-yl]-2H-pyran-6-carboxylate. The gene LigB (At4g15093) has been annotated as an extradiol ring-cleavage dioxygenase. T-DNA insertional mutants (Δapd2) were shown to produce no arabidopyrones anymore whereas the overexpression of LigB in Δapd2 mutants restored the arabidopyrone production to wild-type levels. The LigB gene was expressed not only in seedlings, stems and roots but also in leaves and flowers where no arabidopyrone accumulation was observed indicating that LigB is not the gene driving the distribution of arabidopyrones in Arabidopsis.
3. (2E,4Z,6E)-5-formyl-2-hydroxy-8-oxoocta-2,4,6-trienoate => 2-hydroxy-3-[(1E)-3-oxoprop-1-en-1-yl]-2H-pyran-6-carboxylate (RXN-16814; spontaneous)
4. 2-hydroxy-3-[(1E)-3-oxoprop-1-en-1-yl]-2H-pyran-6-carboxylate + dioxygen => iso-arabidopaldehyde + hydrogen peroxide (EC 1.1.3; RXN-16815)
   no enzyme is linked to this step in the database
5. iso-arabidopaldehyde + NAD(P)+ + H2O => iso-arabidopate + NAD(P)H + H+ (EC 1.2.1; RXN-16817)
   no enzyme is linked to this step in the database
6. iso-arabidopaldehyde + NAD(P)H + H+ => iso-arabidopyl alcohol + NAD(P)+ (EC 1.1.1; RXN-16816)
   no enzyme is linked to this step in the database
   follows step 4
7. caffealdehyde + dioxygen => (2E,4Z,5E)-2-hydroxy-7-oxo-(2-oxoethylidene)hepta-2,5-dienoate + H+ (EC 1.13.11; RXN-16807)
   enzyme: caffealdehyde 4,5-ring cleavage dioxygenase [Arabidopsis thaliana], encoded by LigB; evidence: PMID 22923580. Note: The presence of an extradiol ring-cleavage dioxygenase involved in the biosynthesis of arabidopyrones was identified in Arabidopsis thaliana. The wild-type of Arabidopsis thaliana accumulated four α-pyrone derivatives, i.e. arabidopyl alcohol, arabidopate and their isomers iso-arabidopyl alcohol and iso-arabidopate, respectively. Whereas the former two result from the 4,5-ring cleavage of the proposed substrate caffealdehyde forming the intermediate (2E,4Z,5E)-2-hydroxy-7-oxo-(2-oxoethylidene)hepta-2,5-dienoate which is spontaneously cyclized to 2-hydroxy-4-[(1E)-3-oxoprop-1-en-1-yl]-2H-pyran-6-carboxylate, the latter two arise by 2,3-ring cleavage yielding the respective intermediate (2E,4Z,6E)-5-formyl-2-hydroxy-8-oxoocta-2,4,6-trienoate which spontaneously cyclizes to 2-hydroxy-3-[(1E)-3-oxoprop-1-en-1-yl]-2H-pyran-6-carboxylate. The gene LigB (At4g15093) has been annotated as an extradiol ring-cleavage dioxygenase. T-DNA insertional mutants (Δapd2) were shown to produce no arabidopyrones anymore whereas the overexpression of LigB in Δapd2 mutants restored the arabidopyrone production to wild-type levels. The LigB gene was expressed not only in seedlings, stems and roots but also in leaves and flowers where no arabidopyrone accumulation was observed indicating that LigB is not the gene driving the distribution of arabidopyrones in Arabidopsis.
   follows step 1
8. (2E,4Z,5E)-2-hydroxy-7-oxo-(2-oxoethylidene)hepta-2,5-dienoate => 2-hydroxy-4-[(1E)-3-oxoprop-1-en-1-yl]-2H-pyran-6-carboxylate (RXN-16808; spontaneous)
9. 2-hydroxy-4-[(1E)-3-oxoprop-1-en-1-yl]-2H-pyran-6-carboxylate + dioxygen => arabidopaldehyde + hydrogen peroxide (EC 1.1.3; RXN-16810)
   no enzyme is linked to this step in the database
10. arabidopaldehyde + NAD(P)+ + H2O => arabidopate + NAD(P)H + H+ (EC 1.2.1; RXN-16812)
   no enzyme is linked to this step in the database
11. arabidopaldehyde + NAD(P)H + H+ => arabidopyl alcohol + NAD(P)+ (EC 1.1.1; RXN-16811)
   no enzyme is linked to this step in the database
   follows step 9

Genes (2): CYP84A4, LigB
